rarga (ZFIN:ZDB-GENE-980526-531)
Organism: Danio rerio
Type: Gene Ontology causal activity model

Annotated activities:
- rarga acts causally upstream of or within liver development [PMID 22982668]